Ortholog: protein kinase D
KEGG ortholog K06070
Symbol: PKD
EC: 2.7.11.13

Pathways:
Rap1 signaling pathway (map04015)
Aldosterone synthesis and secretion (map04925)
Chemical carcinogenesis - reactive oxygen species (map05208)

Diseases:
Congenital heart defects and ectodermal dysplasia (H02453)

Functional classification:
KEGG Orthology (KO) > Brite Hierarchies > Protein families: metabolism > Protein kinases
Enzymes > 2. Transferases > 2.7  Transferring phosphorus-containing groups > 2.7.11  Protein-serine/threonine kinases > 2.7.11.13  protein kinase C
Protein kinases > Serine/threonine kinases: CAMK group > PKD family

Genes in model organisms:
Homo sapiens (human): PRKD3, PRKD2, PRKD1
Mus musculus (house mouse): Prkd2, Prkd1, Prkd3
Drosophila melanogaster (fruit fly): PKD
Caenorhabditis elegans (nematode): dkf-2, dkf-1
Rattus norvegicus (rat): Prkd2, Prkd3, Prkd1
Danio rerio (zebrafish): prkd2, prkd1, prkd3, prkd4

References:
Sturany S et al. Molecular cloning and characterization of the human protein kinase D2. A novel member of the protein kinase D family of serine threonine kinases. J Biol Chem 276:3310-8 (2001) doi:10.1074/jbc.M008719200
Fu Y and Rubin CS. Protein kinase D: coupling extracellular stimuli to the regulation of cell physiology. EMBO Rep 12:785-96 (2011) doi:10.1038/embor.2011.139
